Reaction: H+ + NADPH + 3-Methoxybenzaldehyde <-> NADP+ + 3-Methoxybenzyl alcohol (SABIO-RK)

Bos taurus: alcohol dehydrogenase (NADP+) (EC 1.1.1.2), AKR1A1 (Q3ZCJ2). Source: Purification and Characterization of a Reduced Nicotinamide Adenine Dinucleotide Phosphate-linked Aldehyde Reductase from Brain (PMID 4393513).
  - 3-Methoxybenzaldehyde + NADPH => NADP+ + 3-Methoxybenzyl alcohol; pH 7, 22 °C; Vmax 5.367e-07 mol s^-1 g^-1, concentration(NADPH) 0.00016 M, Km(3-Methoxybenzaldehyde) 2.7e-05 M
Mycobacterium bovis: alcohol dehydrogenase (NADP+) (EC 1.1.1.2), adhC (P0A4X1). Source: Overexpression, purification and characterization of Mycobacterium bovis BCG alcohol dehydrogenase (PMID 10336611).
  - 3-Methoxybenzaldehyde + H+ + NADPH => 3-Methoxybenzyl alcohol + NADP+; rate law Michaelis-Menten; recombinant; pH 7.3, 22 °C; concentration(NADPH) 0.00025 M, kcat/Km(3-Methoxybenzaldehyde) 6e+05 M^-1 s^-1, Km(3-Methoxybenzaldehyde) 1.5e-05 ± 6e-06 M, kcat 8.7 ± 0.7 s^-1